# CYP4A11 (Cytochrome P450 4A11, Q02928), Homo sapiens

Lipid metabolism enzyme curated in SwissLipids (SLP:000000398). Curated reactions: 10.

- 22-oxodocosanoate + O2 + reduced [NADPH—hemoprotein reductase] => docosanedioate + 2 H+ + H2O + oxidized [NADPH—hemoprotein reductase] [RHEA:39044]
- 22-hydroxydocosanoate + O2 + reduced [NADPH—hemoprotein reductase] => 22-oxodocosanoate + H+ + 2 H2O + oxidized [NADPH—hemoprotein reductase] [RHEA:39056]
- 3-hydroxyhexadecanoate + O2 + reduced [NADPH—hemoprotein reductase] => 3,16-dihydroxyhexadecanoate + H+ + H2O + oxidized [NADPH—hemoprotein reductase] [RHEA:39732]
- dodecanoate + O2 + reduced [NADPH—hemoprotein reductase] => 12-hydroxydodecanate + H+ + H2O + oxidized [NADPH—hemoprotein reductase] [RHEA:38948]
- H+ + tetradecanoate + NADPH + O2 => NADP+ + 14-hydroxytetradecanoate + H2O [RHEA:40204]
- O2 + H+ + hexadecanoate + NADPH => H2O + 16-hydroxyhexadecanoate + NADP+ [RHEA:40200]
- O2 + (5Z,8Z,11Z,14Z)-eicosatetraenoate + reduced-[NADPH--hemoprotein reductase] => H2O + 20-hydroxy-(5Z,8Z,11Z,14Z)-eicosatetraenoate + H+ + oxidized-[NADPH--hemoprotein reductase] [RHEA:39756]
- (9R,10S)-epoxy-octadecanoate + O2 + reduced [NADPH—hemoprotein reductase] => 18-hydroxy-(9R,10S)-epoxy-octadecanoate + H+ + H2O + oxidized [NADPH—hemoprotein reductase] [RHEA:53557]
- (9Z,12Z)-octadecadienoate + O2 + reduced [NADPH--hemoprotein reductase] => 18-hydroxy-(9Z,12Z)-octadecadienoate + H(+) + H2O + oxidized [NADPH--hemoprotein reductase] [RHEA:60581]
- (9Z)-octadecenoate + O2 + reduced [NADPH—hemoprotein reductase] => 18-hydroxy-(9Z)-octadecenoate + H+ + H2O + oxidized [NADPH—hemoprotein reductase] [RHEA:41729]